RGA2 (SGD:S000002787)
GO-CAM causal activity model. Organism: Saccharomyces cerevisiae S288C.

Annotated activities:
- RGA2 has GTPase activator activity [genetic interaction: PMID 12455995]
- RGA2 has GTPase activator activity; input CDC42 [sequence alignment: PMID 12455995]
- RGA2 acts in small GTPase-mediated signal transduction [mutant phenotype: PMID 12455995]
- RGA2 acts in septin ring organization [genetic interaction: PMID 12455995]
- RGA2 has zinc ion binding [automatically integrated combinatorial: PMID 30358795]
Other statements:
- RGA2 (located in cellular bud neck split septin rings) [direct assay: PMID 18166650]